# 1,2-Dihydroxyfluorene + Oxygen <=> 2-Hydroxy-4-(2-oxo-1,3-dihydro-2H-inden-1-ylidene)but-2-enoic acid
KEGG reaction R05412

[Equation]
1,2-Dihydroxyfluorene + Oxygen <=> 2-Hydroxy-4-(2-oxo-1,3-dihydro-2H-inden-1-ylidene)but-2-enoic acid

[Compounds]
  Oxygen (C00007, O2)
  1,2-Dihydroxyfluorene (C07724, C13H10O2)
  2-Hydroxy-4-(2-oxo-1,3-dihydro-2H-inden-1-ylidene)but-2-enoic acid (C07725, C13H10O4)

[Substrate-product pairs]
  1,2-Dihydroxyfluorene / 2-Hydroxy-4-(2-oxo-1,3-dihydro-2H-inden-1-ylidene)but-2-enoic acid (RC01368)

[Pathways]
  Polycyclic aromatic hydrocarbon degradation (map00624)
  Microbial metabolism in diverse environments (map01120)

[Enzymes]
  (EC 1.13.11.-)

[Comment]
  1,2-dihydroxyfluorene 1,1a-dioxygenase
